CRY2 (Homo sapiens): relations recorded in Comparative Toxicogenomics Database
Pathway Commons computed the links between genes from records about chemicals. Many just mean that two genes share a chemical or a treatment in the cited papers.

CRY2 has its expression controlled by INS [PMID 28628672].
CRY2 is affected by (+)-epicatechin-3-O-gallate [PMID 29061316]; (-)-epigallocatechin 3-gallate [PMID 29061316]; 17beta-estradiol [PMID 31614463]; 2-palmitoylglycerol [PMID 37199045]; 3-isobutyl-1-methyl-7H-xanthine [PMID 28628672]; Arsenic Trioxide [PMID 20458559]; CGP 52608 [PMID 28238834]; N(alpha)-methyl-L-tryptophan [PMID 31054353]; acrylamide [PMID 32763439]; aflatoxin B1 [PMID 22100608]; all-trans-retinoic acid [PMID 23724009]; aristolochic acid A [PMID 33212167]; atrazine [PMID 22378314]; benzo[a]pyrene [PMID 26001963, 27901495, 32234424]; bisphenol A [PMID 28628672, 31601247]; cobalt dichloride [PMID 19320972, 20105288, 24386269]; cyclosporin A [PMID 25562108]; dexamethasone [PMID 28628672]; doxorubicin [PMID 29803840]; fulvestrant [PMID 31601247]; gallic acid [PMID 29061316]; gallocatechin [PMID 29061316]; hydrogen peroxide [PMID 29061316, 30316844]; indometacin [PMID 28628672]; paracetamol [PMID 21420995, 33387578].
CRY2 is affected by polyphenol [PMID 30316844]; silicon dioxide [PMID 25351596]; sodium arsenite [PMID 34032870]; trichostatin A [PMID 28542535].
CRY2 is in a complex with RORA.